Gjb3 (MGI:MGI:95721)
Organism: Mus musculus
Type: Gene Ontology causal activity model

Annotated activities:
- Gjb3 acts causally upstream of or within placenta development (results in development of placenta) [mutant phenotype: PMID 15895417]
- Gjb3 acts causally upstream of or within placenta development (results in development of extraembryonic component) [mutant phenotype: PMID 15895417]
Other statements:
- Gjb3 (located in cell-cell junction) [direct assay: PMID 7889986]
- Gjb3 (located in cytoplasm) [direct assay: PMID 7889986]
- Gjb3 (located in gap junction) [direct assay: PMID 14595769]